7,8-dihydroneopterin triphosphate biosynthesis in Edwardsiella ictaluri (strain 93-146)

Class: Cofactor biosynthesis

Sub-pathway: 7,8-dihydroneopterin triphosphate from GTP
Step 1 of 1: GTP cyclohydrolase 1, gene folE (NT01EI_1277), UniProt C5BCL9, EC 3.5.4.16
  GTP + H2O = 7,8-dihydroneopterin 3'-triphosphate + formate + H(+) [RHEA:17473]
  Evidence for the pathway: by sequence model
